Reaction: alpha-D-Mannose 1-phosphate <-> alpha-D-Mannose 6-phosphate (SABIO-RK)

Homo sapiens: phosphomannomutase (EC 5.4.2.8), PMM2 (O15305). Source: The X-ray crystal structures of human alpha-phosphomannomutase 1 reveal the structural basis of congenital disorder of glycosylation type 1a (PMID 16540464).
  - alpha-D-Mannose 1-phosphate => alpha-D-Mannose 6-phosphate; cofactor alpha-D-Mannose 1,6-bisphosphate, Mg2+; rate law Michaelis-Menten; recombinant; pH 6.5, 25 °C; concentration(Mg2+) 0.01 M, concentration(alpha-D-Mannose 1,6-bisphosphate) 5e-05 M, Km(alpha-D-Mannose 1-phosphate) 1.6e-05 ± 2e-06 M, kcat 3.9 ± 0.1 s^-1, kcat/Km(alpha-D-Mannose 1-phosphate) 2.5e+05 M^-1 s^-1
Homo sapiens: phosphomannomutase (EC 5.4.2.8), PMM1 (Q92871). Source: The X-ray crystal structures of human alpha-phosphomannomutase 1 reveal the structural basis of congenital disorder of glycosylation type 1a (PMID 16540464).
  - alpha-D-Mannose 1-phosphate => alpha-D-Mannose 6-phosphate; cofactor alpha-D-Mannose 1,6-bisphosphate, Mg2+; rate law Michaelis-Menten; recombinant; pH 6.5, 25 °C; kcat/Km(alpha-D-Mannose 1-phosphate) 8.1e+04 M^-1 s^-1, Km(alpha-D-Mannose 1-phosphate) 5.4e-05 ± 2e-06 M, kcat 4.39 ± 0.05 s^-1, concentration(alpha-D-Mannose 1,6-bisphosphate) 5e-05 M, concentration(Mg2+) 0.01 M